MNXR165528: glutamyl-tRNA reductase

Reaction: tRNA(Glu) + (S)-4-amino-5-oxopentanoate + NADP(+) = L-Glutamyl-tRNA(Glu) + NADPH
Not balanced or not checked.
Compounds:
- tRNA(Glu) (MNXM1091273; rheaG:9663)
- (S)-4-amino-5-oxopentanoate (MNXM1453; chebi:57501), C5H9NO3, charge 0, SMILES [NH3+][C@H](C=O)CCC(=O)[O-]
- NADP(+) (MNXM5; chebi:58349), C21H25N7O17P3, charge -3, SMILES NC(=O)C1=CC=C[N+]([C@@H]2O[C@H](COP(=O)([O-])OP(=O)([O-])OC[C@H]3O[C@@H](N4C=NC5=C4N=CN=C5N)[C@H](OP(=O)([O-])[O-])[C@@H]3O)[C@@H](O)[C@H]2O)=C1
- L-Glutamyl-tRNA(Glu) (MNXM731032; biggM:glutrna), C15H19N6O6*, charge 0, SMILES [*]CC1OC(N2C=NC3=C2N=CN=C3N)C(OC(=O)C([NH3+])CCC(=O)[O-])C1O
- NADPH (MNXM738702; chebi:57783), C21H26N7O17P3, charge -4, SMILES NC(=O)C1=CN([C@@H]2O[C@H](COP(=O)([O-])OP(=O)([O-])OC[C@H]3O[C@@H](N4C=NC5=C4N=CN=C5N)[C@H](OP(=O)([O-])[O-])[C@@H]3O)[C@@H](O)[C@H]2O)C=CC1
EC numbers: 1.2.1.70 (glutamyl-tRNA reductase)

The same reaction in each source database:
- Rhea 12344: (S)-4-amino-5-oxopentanoate + tRNA(Glu) + NADP(+) = L-glutamyl-tRNA(Glu) + NADPH + H(+)
